Organism: Helicobacter pylori (strain P12)

Sub-pathway: lipid IV(A) from (3R)-3-hydroxytetradecanoyl-[acyl-carrier-protein] and UDP-N-acetyl-alpha-D-glucosamine
Step 1 of 6: Acyl-[acyl-carrier-protein]--UDP-N-acetylglucosamine O-acyltransferase, gene lpxA (HPP12_1370), UniProt B6JNP1, EC 2.3.1.129
  a (3R)-hydroxyacyl-[ACP] + UDP-N-acetyl-alpha-D-glucosamine = a UDP-3-O-[(3R)-3-hydroxyacyl]-N-acetyl-alpha-D-glucosamine + holo-[ACP] [RHEA:67812]
  Location: Cytoplasm
  Function: Involved in the biosynthesis of lipid A, a phosphorylated glycolipid that anchors the lipopolysaccharide to the outer membrane of the cell.
  Evidence for the pathway: by sequence model

Pathway: lipid IV(A) biosynthesis (glycolipid biosynthesis) in Helicobacter pylori (strain P12).
